Equation: (R)-pantolactone + NADP(+) = 2-dehydropantolactone + NADPH + H(+)
Left side:
- (R)-pantolactone: CHEBI:16719; formula C6H10O3, charge 0; SMILES CC1(C)COC(=O)[C@@H]1O
- NADP(+) [NADP(3−)]: CHEBI:58349; formula C21H25N7O17P3, charge -3; SMILES NC(=O)c1ccc[n+]([C@@H]2O[C@H](COP(=O)([O-])OP(=O)([O-])OC[C@H]3O[C@@H](n4cnc5c(N)ncnc54)[C@H](OP(=O)([O-])[O-])[C@@H]3O)[C@@H](O)[C@H]2O)c1
Right side:
- 2-dehydropantolactone: CHEBI:18395; formula C6H8O3, charge 0; SMILES CC1(C)COC(=O)C1=O
- NADPH [NADPH(4−)]: CHEBI:57783; formula C21H26N7O17P3, charge -4; SMILES NC(=O)C1=CN([C@@H]2O[C@H](COP(=O)([O-])OP(=O)([O-])OC[C@H]3O[C@@H](n4cnc5c(N)ncnc54)[C@H](OP(=O)([O-])[O-])[C@@H]3O)[C@@H](O)[C@H]2O)C=CC1
- H(+) [hydron]: CHEBI:15378; formula H, charge 1; SMILES [H+]
Reaction SMILES (left to right): CC1(C)COC(=O)[C@@H]1O.NC(=O)C1=CC=C[N+]([C@@H]2O[C@H](COP(=O)([O-])OP(=O)([O-])OC[C@H]3O[C@@H](N4C=NC5=C4N=CN=C5N)[C@H](OP(=O)([O-])[O-])[C@@H]3O)[C@@H](O)[C@H]2O)=C1>>CC1(C)COC(=O)C1=O.NC(=O)C1=CN([C@@H]2O[C@H](COP(=O)([O-])OP(=O)([O-])OC[C@H]3O[C@@H](N4C=NC5=C4N=CN=C5N)[C@H](OP(=O)([O-])[O-])[C@@H]3O)[C@@H](O)[C@H]2O)C=CC1.[H+]
Status: approved, chemically balanced.

Enzymes curated in Swiss-Prot (2 proteins, 1 organisms):
- Lodderomyces parapsilosis (Yeast) (Candida parapsilosis): cpr-c2 (Q76L36; experimental; PMID:11826979, PMID:23828603, PMID:2644973); cpr-c1 (Q76L37; experimental; PMID:11826979)

Literature: PMID:2644973, PMID:11826979, PMID:234966, PMID:4603075

Enzyme classification: EC 1.1.1.168, 2-dehydropantolactone reductase (Re-specific); EC 1.1.1.214, 2-dehydropantolactone reductase (Si-specific); EC 1.1.1.358, 2-dehydropantolactone reductase
Gene Ontology function: GO:0036441 2-dehydropantolactone reductase activity
Cross-references: MetaCyc 1.1.1.168-RXN; EcoCyc 1.1.1.168-RXN; KEGG R03155
Rhea entry RHEA:18981.
